MNXR182624: Digalactosyldiacylglycerol synthase

Reaction: UDP + 1-16:0-2-18:3-digalactosyldiacylglycerol = UDP-alpha-D-galactose + 1-(9Z,12Z-octadecadienoyl)-2-hexadecanoyl-3-beta-D-galactosyl-sn-glycerol
Not balanced or not checked.
EC numbers: 2.4.1.241 (digalactosyldiacylglycerol synthase)

The same reaction in each source database:
- ModelSEED rxn38934 (Digalactosyldiacylglycerol synthase; RXN-1225.c.chlamyexp.CPD-8073_CPD-8164): UDP-galactose + 1-(9Z,12Z-octadecadienoyl)-2-hexadecanoyl-3-O-beta-D-galactosyl-sn-glycerol = UDP + 2 H+ + 1-16:0-2-18:3-digalactosyldiacylglycerol
